Text mining of the figure suggests these Homo sapiens genes: BTK, MAPK10, LYN, PLCG1, LCP2, NCK1, LAT, GRB2, NRAS, CBL, CBLB, GSK3B, SYK, MYD88, TXK, XCL1, CD40, MAP2K3, IRF7, ITK, VAV1, IKBKE, PTK2B, TNF, TICAM2, IFNAR2, HLA-DOB, RAC1, CTSB, CTSS, HLA-DOA, NCF2

Caption: Network analysis suggests an immune response and inflammation in ulcerative tissue and non-ulcerative tissue of patients with ulcerative interstitial cystitis (IC). Microarray data from patients with IC with Hunner’s ulcer (GSE11783) predict a hypothetical network, showing an immune response and inflammation signature (P < 0.01) in both ulcerative tissue and non-ulcerative tissue. The node and node boundary colours represent changes at the mRNA level in ulcerative tissue and non-ulcerative tissue of patients with IC, respectively, compared to tissue from healthy controls. The pathway information was obtained from the Kyoto Encyclopedia of Genes and Genomes pathway database.
Paper: Integration analysis of quantitative proteomics and transcriptomics data identify potential targets of frizzled-8 protein-related antiproliferative factor in vivo. Wei Yang, et al. BJU Int. ;110(11C):E1138-E1146. PMC3461241, FIG. 3
Pathway figure: Network analysis suggests an immune response and inflammation in ulcerative tissue and non-ulcerative tissue of patients with ulcerative interstitial cystitis (IC)
